TNFA and Immune Checkpoint Inhibition: Friend or Foe for Lung Cancer?
TNFα and Immune Checkpoint Inhibition: Friend or Foe for Lung Cancer?. Thomas Benoot, et al. Int J Mol Sci. 2021 Aug;22(16):8691. PMC8395431, F1

Pathways activated by soluble TNFα (sTNFα) and transmembrane TNFα (tmTNFα) upon binding to TNFRs. Downstream signaling via TNFR1 is most effective upon high-affinity (+++) binding to sTNFα. In the case of TNFR1, this can lead to caspase8/3-mediated apoptosis through signaling via its death domain (DD), recruitment of TRADD, and subsequent recruitment of FADD or TRAF2. The latter could also result in activation of pro-inflammatory signals via the "classical NF-κB" pathway, and is primarily activated via TNFR1 (red arrows). Upon high-affinity (+++) binding of tmTNFα to TNFR2, TRAF2 is triggered, which preferentially results in NF-κB activation via the alternative pathway (blue arrows) to activate the expression of proliferation and survival related genes. Both sTNFα and tmTNFα bind with low-affinity (+) to TNFR2 and TNFR1 respectively. TNF-alpha-converting enzyme (TACE), responsible for the conversion of sTNFα from tmTNFα and of soluble TNFRs []. For completeness, the alternative TNFR ligand lymphotoxin alpha 3 (LTα3), with its affinity binding profile to TNFR1 and 2, is depicted as well. This figure was created with BioRender.com (accessed on 4 June 2021).

Text mining of the figure suggests these Homo sapiens genes: FADD, TRADD, TRAF2, REL
Text mining of the figure suggests these Mus musculus genes: Fadd, Tradd, tm, Traf2, Rip, Rel
